Reaction: uroporphyrinogen I carboxy-lyase
KEGG reaction R04972

Equation
Uroporphyrinogen I <=> Coproporphyrinogen I + 4 CO2

Compounds
* CO2 (C00011, CO2)
* Uroporphyrinogen I (C05766, C40H44N4O16)
* Coproporphyrinogen I (C05768, C36H44N4O8)

Substrate-product pairs
* Uroporphyrinogen I / Coproporphyrinogen I (RC00872)

Pathways
* Porphyrin metabolism (map00860)
* Metabolic pathways (map01100)
* Biosynthesis of secondary metabolites (map01110)

Enzymes
* uroporphyrinogen decarboxylase (EC 4.1.1.37)

Orthologs
* uroporphyrinogen decarboxylase (hemE, UROD, K01599): human UROD; budding yeast HEM12; Arabidopsis HEME2, HEME1; E. coli hemE

Cross-references
* RHEA: 31242
